One subsystem of Lesiczka2024 - Genome-scale Metabolic Model Midichloria mitochondrii (BioModels MODEL2404170001), a genome-scale metabolic model of Candidatus Midichloria mitochondrii: 3 reactions and 4 genes.
The model assigns no subsystems; reactions are grouped by the KEGG pathway of their KEGG reaction, so a group may be only a fragment of its pathway.

- (R)-3-Hydroxyoctanoyl-[acyl-carrier protein] -> H2O + Trans-Oct-2-enoyl-[acyl-carrier protein] in the cytosol. 3-hydroxyacyl-[acyl-carrier-protein] dehydratase (n-C8:0) (EC 2.3.1.-, 2.3.1.85, 2.3.1.86, 4.2.1.58, 4.2.1.59, 4.2.1.61), encoded by Ir9_Mm_01185. KEGG R04537; MetaNetX MNXR94888.
- Acetyl-CoA + ATP + Bicarbonate -> ADP + H+ + Malonyl CoA + Phosphate in the cytosol. Acetyl-CoA carboxylase (EC 6.4.1.2), encoded by Ir9_Mm_00203. Rhea 11308, 11309; KEGG R00742; MetaNetX MNXR95219.
- Acyl carrier protein + Malonyl CoA <-> CoA + Malonyl-[acyl-carrier protein] in the cytosol. Malonyl-CoA-ACP transacylase (EC 2.3.1.-, 2.3.1.0, 2.3.1.39, 2.3.1.85, 2.3.1.86), encoded by Ir9_Mm_00993 or Ir9_Mm_01270. KEGG R01626; MetaNetX MNXR101421.

Subsystem: Fatty acid biosynthesis